MNXR174850: ATP phosphohydrolase (disaccharide-importing)

Reaction: H(+) [side 1] + ADP [side 1] + neoagarotetraose [side 1] + phosphate [side 1] = ATP [side 1] + neoagarotetraose [side 2] + H2O [side 1]
Mass and charge balanced. Transport between compartments.
Compounds:
- H(+) (MNXM1; mnx:PROTON), H, charge 1, SMILES [H+]
- ADP (MNXM40333; chebi:456216), C10H12N5O10P2, charge -3, SMILES NC1=NC=NC2=C1N=CN2[C@@H]1O[C@H](COP(=O)([O-])OP(=O)([O-])[O-])[C@@H](O)[C@H]1O
- neoagarotetraose (MNXM739039; metacycM:CPD-13434), C24H38O19, charge 0, SMILES OC[C@H]1O[C@@H](O)[C@H](O)[C@@H](O[C@@H]2O[C@H]3CO[C@@H]([C@@H]2O)[C@@H]3O[C@@H]2O[C@H](CO)[C@H](O)[C@H](O[C@@H]3O[C@H]4CO[C@@H]([C@@H]3O)[C@@H]4O)[C@H]2O)[C@H]1O
- phosphate (MNXM9; chebi:43474), HO4P, charge -2, SMILES [H]OP(=O)([O-])[O-]
- ATP (MNXM3; chebi:30616), C10H12N5O13P3, charge -4, SMILES NC1=NC=NC2=C1N=CN2[C@@H]1O[C@H](COP(=O)([O-])OP(=O)([O-])OP(=O)([O-])[O-])[C@@H](O)[C@H]1O
- H2O (WATER; mnx:WATER), H2O, charge 0, SMILES [H]O[H]
EC numbers: 3.6.3.18 (Transferred entry: 7.5.2.2)

The same reaction in each source database:
- ModelSEED rxn18531 (ATP phosphohydrolase (disaccharide-importing); 3.6.3.18-RXN.ce.metaexp.CPD-13434_CPD-13434; oligosaccharide-transporting ATPase): H2O [inside] + ATP [inside] + neoagarotetraose [outside] = ADP [inside] + Phosphate [inside] + H+ [inside] + neoagarotetraose [inside]
